Organism: Homo sapiens

Regulation collected from pathway and interaction resources:
MAPK14 (Mitogen-activated protein kinase 14) activates [this gene product] [ACSN, Cui2007, ELM, HINT, HPRD, HPRD-phos, InnateDB, IntAct, KEGG, KEGG-MEDICUS, Kinexus, Lit-BM-17, Macrophage, NetworKIN, PhosphoNetworks, PhosphoPoint, PhosphoSite, SIGNOR, SPIKE, SignaLink3, Wang, iPTMnet, phosphoELM; PMID 11274345, 15140942, 15187187, 16393692, 19436832, 20506250, 21614932, 11035004, 10922375, 25852190, 33961781, 9792677, 10806207, 16964243, 18691976, 19651622, 20068231, 11157753, 17570479, 23602568, 26186194, 18813292, 17145710, 23331499]
MAPK1 (Mitogen-activated protein kinase 1) activates [this gene product] [ACSN, Cui2007, HINT, HPRD, Macrophage, NetworKIN, Wang; PMID 11274345, 12697810, 15187187, 15547943, 16393692, 17052211, 17255949, 19541618, 19565474, 20506250, 10922375, 11035004, 9687510, 17570479, 18813292]
MAPK3 (Mitogen-activated protein kinase 3) activates [this gene product] [ACSN, Cui2007, HPRD, SIGNOR, SPIKE, SignaLink3, Wang; PMID 11274345, 12697810, 15187187, 15547943, 16393692, 17052211, 17255949, 19541618, 19565474, 20506250, 9792677, 17145710, 23331499]
MAPK11 (Mitogen-activated protein kinase 11) activates [this gene product] [ACSN, Cui2007, Wang; PMID 11274345, 15140942, 15187187, 16393692, 19436832, 20506250, 21614932]
MAPK12 (Mitogen-activated protein kinase 12) activates [this gene product] [ACSN, Wang; PMID 11274345, 15140942, 15187187, 16393692, 19436832, 20506250, 21614932]
MAPK13 (Mitogen-activated protein kinase 13) activates [this gene product] [ACSN, Wang; PMID 11274345, 15140942, 15187187, 16393692, 19436832, 20506250, 21614932]
[this gene product] ([this gene product]) activates [this gene product] [HPRD, HPRD-phos, SIGNOR, iPTMnet; PMID 17192257, 18691976, 18767875, 19664994, 9792677, 17429437, 19933278]
MAP2K1 (Dual specificity mitogen-activated protein kinase kinase 1) activates [this gene product] [Cui2007, HPRD, HPRD-phos, PhosphoPoint, PhosphoSite, Wang, iPTMnet, phosphoELM; PMID 10806207, 16964243, 18691976, 19651622, 20068231]
CSNK2A1 (Casein kinase II subunit alpha) activates [this gene product] [PhosphoSite, SIGNOR, iPTMnet; PMID 19933278]
CSNK2A1+CSNK2B complex activates [this gene product] [SPIKE; PMID 19933278]
Phosphorylation at Ser196 by [this gene product] [HPRD, PhosphoSite, SIGNOR, phosphoELM; PMID 17429437, 19933278]; MAPK14 [HPRD, KEA, PhosphoSite, SIGNOR, phosphoELM; PMID 10806207]; MAP2K1 [HPRD, KEA, PhosphoSite, phosphoELM; PMID 10806207]
Phosphorylation at Ser324 by CSNK2A1 [PhosphoSite, SIGNOR; PMID 19933278]
Phosphorylation at Ser343 by MAPK14 [HPRD, KEA, PhosphoNetworks, PhosphoSite, SIGNOR, phosphoELM; PMID 10806207, 18691976, 19651622, 20068231, 17570479]; MAP2K1 [HPRD, KEA, PhosphoSite, phosphoELM; PMID 10806207, 18691976, 19651622, 20068231]
Phosphorylation at Ser347 by MAPK14 [HPRD, KEA, PhosphoNetworks, PhosphoSite, SIGNOR, phosphoELM; PMID 10806207, 16964243, 18691976, 19651622, 20068231, 17570479]; MAP2K1 [HPRD, KEA, PhosphoSite, phosphoELM; PMID 10806207, 16964243, 18691976, 19651622, 20068231]
Phosphorylation at Ser360 by MAPK14 [HPRD, KEA, PhosphoSite, SIGNOR, phosphoELM; PMID 10806207]; MAP2K1 [HPRD, KEA, PhosphoSite, phosphoELM; PMID 10806207]
Phosphorylation at Thr562 by MAPK14 [HPRD, KEA; PMID 10806207]; MAP2K1 [HPRD, KEA; PMID 10806207]
Phosphorylation at Thr568 by MAPK14 [HPRD, KEA, PhosphoSite, SIGNOR, phosphoELM; PMID 10806207, 17570479]; MAP2K1 [HPRD, KEA, PhosphoSite, phosphoELM; PMID 10806207]
Phosphorylation at Thr681 by [this gene product] [HPRD, KEA; PMID 17192257, 18691976, 18767875, 19664994]
Phosphorylation at Thr687 by [this gene product] [HPRD, KEA, PhosphoSite, phosphoELM; PMID 17192257, 18691976, 18767875, 19664994]

Intercellular roles and location: intracellular, receptor, transmembrane
SignaLink pathways: Receptor tyrosine kinase; TGF

Target: RPS6KA4
Identifier: O75676
Protein name: Ribosomal protein S6 kinase alpha-4